Pathway figure: Cellular metabolic pathway involved in redox homeostasis
Paper: ROS homeostasis and metabolism: a dangerous liason in cancer cells. E Panieri, et al. Cell Death Dis. 2016 Jun;7(6):e2253. PMC5143371, F2
Text mining of the figure suggests these Homo sapiens genes: PGD, ME1, IDH1, GSS, MTHFD2, MTHFD1
Text mining of the figure suggests these Mus musculus genes: Hk, Pgd, rs, Me1, Idh1, Gss, fa, Mthfd2, Mthfd1

Caption: Cellular metabolic pathway involved in redox homeostasis. Schematic representation of central metabolic pathways described in the text and involved in redox homeostasis. Metabolic pathway in the cytosol and mitochondria are represented. Metabolites in lowercase, enzymes in uppercase and inhibitors in red. Color code indicates metabolic pathways. FA fatty acids; HK, hexokinases; ROS, reactive oxygen species; PGD, phosphogluconate dehydrogenase; ME1, malic enzyme; a-KG, alpha ketoglutarate
